beta-galactosidase-1-like protein
KEGG ortholog K25543
Symbol: GLB1L
EC: 3.2.1.-

## Functional classification
  KEGG Orthology (KO) > Not Included in Pathway or Brite > Unclassified: metabolism > Enzymes with EC numbers

## Genes in model organisms
  Homo sapiens (human): GLB1L3, GLB1L, GLB1L2
  Mus musculus (house mouse): Glb1l2, Glb1l3, Glb1l
  Rattus norvegicus (rat): Glb1l, Glb1l3, Glb1l2
  Danio rerio (zebrafish): glb1l, 100332851, si:dkey-224e22.2

## Cross-references
  CAZy: GH35

## References
  Le Carre J et al. Altered expression of beta-galactosidase-1-like protein 3 (Glb1l3) in the retinal pigment epithelium (RPE)-specific 65-kDa protein knock-out mouse model of Leber's congenital amaurosis. Mol Vis 17:1287-97 (2011)
